OR5F1 (olfactory receptor, family 5, subfamily F, member 1)
Signalling relations curated in SPIKE. Organism: Homo sapiens.

- Member of: Olfactory receptors-F5 (family)